Alteration of TLR4 signaling in pregnancy disorders
Insight Into TLR4-Mediated Immunomodulation in Normal Pregnancy and Related Disorders. Priyanka Firmal, et al. Front Immunol. 2020;11:807. PMC7248557, F4

Alteration of TLR4 signaling in pregnancy disorders. (A) Bacterial products, such as lipopolysaccharide, activate TLR4 and the signal TRIF-TBK1-IRF-3 pathway to induce the baseline expression of IFN-β (which is encoded by IFNB) in the placenta. The production of IFN-β by the placenta modulates the maternal immune system and promotes tolerance, while providing protection against viral and bacterial infections. (B) Bacterial products stimulate the production of type I IFNs by trophoblast cells and maintain an anti-inflammatory environment as well as active surveillance and protection against infections. However, in case higher antigen load or if pathogenic infection reaches the placenta, TLR4 expression increases and modulate the activation signals through MyD88-TRAF6-NF-κB leading to inhibition of type I IFNs, and promotion of pro-inflammatory response that is responsible for preterm labor. TRAM is the TRIF-related adapter molecule (also known as TICAM2). Role of macrophages and TLR4 in Pregnancy: (C) In normal pregnancy, M2-like macrophages are available around spiral arteries and the endothelium, which helps in the remodeling of these arteries by producing various factors associated with angiogenesis and tissue remodeling. They also play a role in immunomodulation, for instance by producing IL-10. (D) During preeclampsia, increased numbers of M1-like macrophages are found in the materno–fetal interface. These M1 type decidual macrophages have more TLR4 expression and signal via NF-κB pathway to produce pro-inflammatory cytokines, such as TNF-α and IFN-γ, which induces apoptosis of the trophoblast cells.

Text mining of the figure suggests these Homo sapiens genes: MYD88, TLR4, TRAF3, IRF3
Text mining of the figure suggests these Mus musculus genes: Myd88, Tlr4, Traf3, Irf3
